A human signalling or metabolic network element (an asterisk marks a variant)

Definition
PB1F2 == (VDAC1+SLC25A6) -> CYCS

Steps
1) PB1F2 forms a complex with (VDAC1+SLC25A6).
2) (VDAC1+SLC25A6) leads to CYCS.

Perturbants
- K19397 (PB1F2)  PB1F2; Influenza A virus protein PB1-F2

Genes
- VDAC1; voltage dependent anion channel 1 (GeneID 7416)
- SLC25A6; solute carrier family 25 member 6 (GeneID 293)
- CYCS; cytochrome c, somatic (GeneID 54205)

This network is IAV PB1-F2 to intrinsic apoptotic pathway.
KEGG network element N00745, Homo sapiens
Type: Pathogen

Network maps
- Apoptosis (nt06524)
- Influenza A virus (IAV) (nt06170)

Pathways
- Influenza A (hsa05164)

Diseases
- Influenza (H00398)

References
- Danishuddin M et al. Molecular interactions between mitochondrial membrane proteins and the C-terminal domain of PB1-F2: an in silico approach. J Mol Model 16:535-41 (2010) doi:10.1007/s00894-009-0555-5
- Varga ZT and Palese P. The influenza A virus protein PB1-F2: killing two birds with one stone? Virulence 2:542-6 (2011) doi:10.4161/viru.2.6.17812
- Atkin-Smith GK et al. The induction and consequences of Influenza A virus-induced cell death. Cell Death Dis 9:1002 (2018) doi:10.1038/s41419-018-1035-6
